MNXR156373: Exchange reaction for 3-OH-acetaminophen in hepatic vein

Reaction: 3-hydroxy-acetaminophen [side 1] = 3-hydroxy-acetaminophen [side 2]
Mass and charge balanced. Transport between compartments.
Compounds:
- 3-hydroxy-acetaminophen (MNXM1091879; biggM:3ohacmp)

The same reaction in each source database:
- BiGG 3OHACMPitr: 3-hydroxy-acetaminophen [endoplasmic reticulum] = 3-hydroxy-acetaminophen [cytosol]
- BiGG EX_3ohacmp_e (Exchange reaction for 3-OH-acetaminophen in hepatic vein): 3-hydroxy-acetaminophen [model boundary] = 3-hydroxy-acetaminophen [extracellular]
